Reaction: sn-glycero-3-phosphoethanolamine (MNXM734941) + acyl phosphatidylglycerol (MNXM91471) = Phosphatidylglycerol (Ecoli) (MNXM90562) + acyl-glycerophosphoethanolamine (MNXM90937)
Not balanced or not checked.
Compounds:
- sn-glycero-3-phosphoethanolamine (MNXM734941; chebi:143890), C5H14NO6P, charge 0, SMILES [NH3+]CCOP(=O)([O-])OC[C@H](O)CO
- acyl phosphatidylglycerol (MNXM91471; seedM:cpd15649)
- Phosphatidylglycerol (Ecoli) (MNXM90562; biggM:pg_EC)
- acyl-glycerophosphoethanolamine (MNXM90937; seedM:cpd15647)

The same reaction in each source database:
- ModelSEED: acyl-glycerophosphoethanolamine + Phospatidylglycerol (Ecoli) = Glycerophosphoethanolamine + acyl phosphatidylglycerol

Names: Lysophospholipase L (acyl transfer to phosphatidylglycerol); LPLIPA4

Source identifiers: ModelSEED rxn10085
MetaNetX MNXR136172
